Buclizine H1 Antihistamine Smooth Muscle Relaxation Action Pathway (SMP0174920)

Organism: Homo sapiens
Category: Metabolite Pathway / Drug Action

Summary
Buclizine is an antihistamine and antiemetic drug for the treatment of allergy symptoms and prevention of nausea and vomiting. H1-antihistamines interfere with the agonist action of histamine at the H1 receptor and are administered to attenuate inflammatory process in order to treat conditions such as allergic rhinitis, allergic conjunctivitis, and urticaria. H1-antihistamines act on H1 receptors in T-cells to inhibit the immune response, in blood vessels to constrict dilated blood vessels, and in smooth muscles of lungs and intestines to relax those muscles. H1-antihistamines interfere with the agonist action of histamine at the H1 receptor and are administered to attenuate inflammatory process in order to treat conditions such as allergic rhinitis, allergic conjunctivitis, and urticaria. H1-antihistamines act on H1 receptors in T-cells to inhibit the immune response, in blood vessels to constrict dilated blood vessels, and in smooth muscles of lungs and intestines to relax those muscles. Allergies causes blood vessel dilation which causes swelling (edema) and fluid leakage. Buclizine also inhibits the H1 histamine receptor on bronchiole smooth muscle myocytes. This normally activates the Gq signalling cascade which activates phospholipase C which catalyzes the production of Inositol 1,4,5-trisphosphate (IP3) and Diacylglycerol (DAG). Because of the inhibition, IP3 doesn't activate the release of calcium from the sarcoplasmic reticulum, and DAG doesn't activate the release of calcium into the cytosol of the endothelial cell. This causes a low concentration of calcium in the cytosol, and it, therefore, cannot bind to calmodulin.Calcium bound calmodulin is required for the activation of myosin light chain kinase. This prevents the phosphorylation of myosin light chain 3, causing an accumulation of myosin light chain 3. This causes muscle relaxation, opening up the bronchioles in the lungs, making breathing easier.

Proteins
Protein kinase C alpha type (PRKCA, P17252); Myosin light chain kinase, smooth muscle (MYLK, Q15746); Histamine H1 receptor (HRH1, P35367); Voltage-dependent P/Q-type calcium channel subunit alpha-1A (CACNA1A, O00555); Voltage-dependent L-type calcium channel subunit beta-1 (CACNB1, Q02641); Voltage-dependent calcium channel subunit alpha-2/delta-2 (CACNA2D2, Q9NY47); Inositol 1,4,5-trisphosphate receptor type 1 (ITPR1, Q14643); Myosin light chain 3 (MYL3, P08590); Calmodulin-1 (CALM1, P0DP23); Phospholipase; Calmodulin; Kinase

Genes in the diagram
GNAQ, PLCB1, PPP1CB

Compounds and other labels in the diagram
Buclizine; Calcium; diacylglycerol; Histamine; Inhibition; Inositol 1,4,5-trisphosphate; Magnesium; Manganese; Phosphatidylinositol 4,5-bisphosphate; Protein

References
PMID 29126136, PMID 17139284, PMID 17016423, PMID 6387510, PMID 6385987, PMID 7925473, PMID 12508121, PMID 3417683, PMID 3357795, PMID 2789520, PMID 11118617, PMID 10760467, PMID 9628581, PMID 10198165